Cideb (MGI:MGI:1270844)
Organism: Mus musculus
Type: Gene Ontology causal activity model

Annotated activities:
- Cideb acts causally upstream of or within apoptotic process [PMID 12429024]
Other statements:
- Cideb (located in cytosol) [PMID 12429024]